aluminum citrate
Rattus norvegicus, Comparative Toxicogenomics Database, MeSH C455846

Interactions in context:
- [Mersalyl results in decreased activity of SLC16A1 protein] which affects the transport of aluminum citrate (PMID 9699794)
